ubiE (Ubiquinone/menaquinone biosynthesis C-methyltransferase UbiE, P0A887), Escherichia coli K-12
============================================================

Lipid metabolism enzyme curated in SwissLipids (SLP:000001505). Curated reactions: 1.

1. S-adenosyl-L-methionine + 2-phytyl-1,4-naphthoquinol => S-adenosyl-L-homocysteine + H+ + phylloquinol (RHEA:40552)